Pathway figure: Breeding better cultivars, faster: applications of new technologies for the rapid deployment of superior horticultural tree crops
Paper: Breeding better cultivars, faster: applications of new technologies for the rapid deployment of superior horticultural tree crops. Steve van Nocker, et al. Hortic Res. 2014;1:14022. PMC4596317, Figure 3

Caption: Comparison of apple breeding parameters between standard breeding using phenotypic selection in the field, and genomics-assisted breeding where progeny are raised in conditions that promote flowering, and foreground marker assisted selection (MAS) is applied for major gene ‘must-have’ traits, followed by genome wide selection (GWS) for traits controlled by multiple loci (modified from Ref. 49). In standard breeding (pathway at left), elites are selected on the basis of breeding values for fruit traits calculated from phenotypic data (EBVs). In standard breeding programs under traditional orchard conditions, phenotypic evaluation for cultivar development occurs after a minimum of 5 years from seed. This is also the earliest that elites can be advanced as parents to the next cycle of breeding and material can be further evaluated for potential as commercial cultivars. Breeding programs using genomic technologies for selection of elites (pathways at right), coupled with promotion of early flowering, can advance selected progeny to phenotypic evaluation for cultivar development as early as 2 years from seed. As flowering of the first individuals in the breeding populations is at 27 months and the remainder at 36 months, the advance of elites as parents of the next generation can occur 5 years earlier, relative to time in standard breeding programs. In effect, the length of each breeding cycle is reduced by at least 4 years (Volz, pers. comm.). Two cycles of genotyping are employed. First, MAS is used to identify plants possessing simple traits critical to the success of a cultivar (in apple this is generally pest and disease resistance). Only this subset of the original breeding population is genotyped, employing a dense marker set to enable GWS for fruit traits under more complex genetic control, thus minimizing the cost of genotyping. Genotyping for GWS currently uses an 8K SNP array, but is likely to transition to ‘genotype-by-sequencing’ in the near future. GEBVs are calculated from genotypic data exclusively. The application of GWS relies on the use of a training population for development of the model for association of genetic markers with phenotypic traits and this population must be both genotyped and phenotyped. It should be genetically closely related to the selection population, and in practice the model is cyclically redeveloped following phenotyping of each generation of progeny. EBV, estimated breeding value.
